volume_receptors_model (CellML model, repository biosimulations/biosimulations-physiome)

The volume receptor nervous feedback mechanism: The volume receptors are considered to be activated by right atrial pressure (PRA), and feedback is provided to control non-muscle arterial resistance and venous tone.
Encapsulation grouping component containing all the components in the Volume Receptors Model. The inputs and outputs of the Volume Receptors Model must be passed by this component.
VR1 and VR2: The function curve in Block VR1 and sensitivity control in VR2 (controlled by variable AH9) provide a relationship between right atrial pressure (PRA) and an intermediate factor (AHZ) that controls the degree of nervous feedback.
VR1 and VR2: The function curve in Block VR1 and sensitivity control in VR2 (controlled by variable AH9) provide a relationship between right atrial pressure (PRA) and an intermediate factor (AHZ) that controls the degree of nervous feedback.
VR1 and VR2: The function curve in Block VR1 and sensitivity control in VR2 (controlled by variable AH9) provide a relationship between right atrial pressure (PRA) and an intermediate factor (AHZ) that controls the degree of nervous feedback.
VR3, VR4, and VR5: Series of blocks to provide autoresetting of the volume receptors back toward zero with time. The degree of reset is the variable (AHY), and the time constant for resetting is the variable (AH11).

Component effect_of_pressure_on_volume_receptors
  AHZ1 = abs(PRA)^AH10 * AH9
  AHZ = {-AHZ1 if PRA < 0; otherwise AHZ1}
Component time_dependent_volume_receptor_adaptation
  values: AHY = AHY_init
  d(AHY)/dtime = (AHZ - AHY) / AH11
Component total_volume_nervous_feedback
  AH7 = AHZ - AHY
Component volume_effect_on_arteries
  ATRRFB = AH7 * ATRFBM + 1
Component volume_effect_on_unstressed_venous_volume
  ATRVFB = AH7 * ATRVM